Oxidative phosphorylation in Vicugna pacos (Alpaca) (Lama pacos)

Class: Energy metabolism

Member: Cytochrome c oxidase subunit 6C, gene COX6C, UniProt Q0Q4Z0
  Location: Mitochondrion inner membrane; Single-pass membrane protein
  Function: Component of the cytochrome c oxidase, the last enzyme in the mitochondrial electron transport chain which drives oxidative phosphorylation. The respiratory chain contains 3 multisubunit complexes succinate dehydrogenase (complex II, CII), ubiquinol-cytochrome c oxidoreductase (cytochrome b-c1 complex, complex III, CIII) and cytochrome c oxidase (complex IV, CIV), that cooperate to transfer electrons derived from NADH and succinate to molecular oxygen, creating an electrochemical gradient over the inner membrane that drives transmembrane transport and the ATP synthase. Cytochrome c oxidase is the component of the respiratory chain that catalyzes the reduction of oxygen to water. Electrons originating from reduced cytochrome c in the intermembrane space (IMS) are transferred via the dinuclear copper A center (CU(A)) of subunit 2 and heme A of subunit 1 to the active site in subunit 1, a binuclear center (BNC) formed by heme A3 and copper B (CU(B)). The BNC reduces molecular oxygen to 2 water molecules using 4 electrons from cytochrome c in the IMS and 4 protons from the mitochondrial matrix.
  Evidence for the pathway: by similarity
